Curated chemical-gene interactions, Comparative Toxicogenomics Database (part 1 of 14)
Organism: Homo sapiens

The compound affects the expression of mRNA:
- ADH5, AKR1C1, CDC40, GCLC, GCLM, GSR, GSTA2, GSTA3, GSTA4, HNRNPA1L2, MAOA, MAOB, NAA10, PHF5A, PRPF38A, PSMA1, PSMA5, PSMB1, PSMB3, PSMB5, PSMC1, PSMC2, PSMD1, PSMD4, RRM2, SF3B3, SRSF3, SRSF1, SRSF7 (PMID 22579512)
- COMT (PMID 28710019)
- CYP1A1 (PMID 11967624)

The compound affects the expression of protein:
- ANXA1, CEACAM5, CXCL13, FADD, GPNMB, IGF1R, ITGB5, LYN, METAP2, S100A4, SCAMP3, SDC1, TCL1A, TXLNA, VIM (PMID 30753342)
- AHR, AHRR, ARNT, CYP1A1 (PMID 28710019)

The compound results in increased expression of mRNA:
- CDKN1A, FGF6, FGF9, FOSL1, IL11, IL1A, IL6, VEGFD (PMID 16002475)
- CXCL8, EGFR, FAS, TNF (PMID 24910982)
- CYP1A1, CYP1B1 (PMID 15278913)
- AHR (PMID 28710019)
- AHRR (PMID 12655030)
- MIR638 (PMID 22048643)

The compound results in increased expression of protein:
- AHRR, ARNT, ESR1, NFKB2 (PMID 30980910)
- IFNG, IL13, IL4 (PMID 25048800)
- CYP1A1, CYP1B1 (PMID 15720126)
- CXCL8 (PMID 29227181)
- CYP1A2 (PMID 15824912)
- HMOX1 (PMID 23900936)

The compound results in increased phosphorylation of protein:
- MAPK1, MAPK3, MAPK8, MAPK9 (PMID 23900936)
- ATF2, JUN, MAP2K4 (PMID 24910982)

The compound results in decreased expression of mRNA:
- EBI3, IL10, IL12A (PMID 30951957)
- AHRR (PMID 28710019)
- CYP1B1 (PMID 15471096)
- RB1 (PMID 16002475)

The compound results in decreased expression of protein:
- AHR, CYP1A1 (PMID 30980910)
- FOXP3, IL10 (PMID 25048800)

The compound results in increased activity of protein:
- FYN, ZAP70 (PMID 10706243)
- CASP3 (PMID 28710019)

The compound results in increased expression of:
- IL6, TNFRSF1B (PMID 20123637)

The compound results in decreased methylation of promoter:
- MGMT (PMID 23543013)
- TP53 (PMID 19892797)

The compound results in increased methylation of gene:
- FOXP3 (PMID 25048800)

The compound results in increased secretion of protein:
- IL6 (PMID 23900936)

Interactions in context:
- [Gasoline results in increased abundance of [Particulate Matter co-treated with the compound]] which results in decreased expression of AAMDC mRNA (PMID 29432896)
- [[Gasoline co-treated with 1-Butanol] results in increased abundance of [Particulate Matter co-treated with the compound]] which results in increased expression of ABCA1 mRNA (PMID 29432896)
- [[Gasoline co-treated with 1-Butanol] results in increased abundance of [Particulate Matter co-treated with the compound]] which results in increased expression of ABCC1 mRNA (PMID 29432896)
- [[Gasoline co-treated with 1-Butanol] results in increased abundance of [Particulate Matter co-treated with the compound]] which results in increased expression of ABCC3 mRNA (PMID 29432896)
- [[Gasoline co-treated with 1-Butanol] results in increased abundance of [Particulate Matter co-treated with the compound]] which results in increased expression of ABLIM1 mRNA (PMID 29432896)
- [[Gasoline co-treated with Ethanol] results in increased abundance of [Particulate Matter co-treated with the compound]] which results in increased expression of ABLIM1 mRNA (PMID 29432896)
- [[Gasoline co-treated with Ethanol] results in increased abundance of [Particulate Matter co-treated with the compound]] which results in decreased expression of ACAD11 mRNA (PMID 29432896)
- [[Gasoline co-treated with 1-Butanol] results in increased abundance of [Particulate Matter co-treated with the compound]] which results in increased expression of ACADVL mRNA (PMID 29432896)
- [[Gasoline co-treated with Ethanol] results in increased abundance of [Particulate Matter co-treated with the compound]] which results in increased expression of ACADVL mRNA (PMID 29432896)
- [Gasoline results in increased abundance of [Particulate Matter co-treated with the compound]] which results in increased expression of ACADVL mRNA (PMID 29432896)
- [[Gasoline co-treated with isobutyl alcohol] results in increased abundance of [Particulate Matter co-treated with the compound]] which results in decreased expression of ACAT1 mRNA (PMID 29432896)
- [[Gasoline co-treated with 1-Butanol] results in increased abundance of [Particulate Matter co-treated with the compound]] which results in increased expression of ACD mRNA (PMID 29432896)
- [[Gasoline co-treated with isobutyl alcohol] results in increased abundance of [Particulate Matter co-treated with the compound]] which results in increased expression of ACSF2 mRNA (PMID 29432896)
- [[Gasoline co-treated with 1-Butanol] results in increased abundance of [Particulate Matter co-treated with the compound]] which results in decreased expression of ACSL1 mRNA (PMID 29432896)
- [[Gasoline co-treated with Ethanol] results in increased abundance of [Particulate Matter co-treated with the compound]] which results in decreased expression of ACSS2 mRNA (PMID 29432896)
- [[Gasoline co-treated with isobutyl alcohol] results in increased abundance of [Particulate Matter co-treated with the compound]] which results in decreased expression of ACSS2 mRNA (PMID 29432896)
- [Gasoline results in increased abundance of [Particulate Matter co-treated with the compound]] which results in decreased expression of ACSS2 mRNA (PMID 29432896)
- [[Gasoline co-treated with 1-Butanol] results in increased abundance of [Particulate Matter co-treated with the compound]] which results in increased expression of ACTB mRNA (PMID 29432896)
- [Gasoline results in increased abundance of [Particulate Matter co-treated with the compound]] which results in increased expression of ACTB mRNA (PMID 29432896)
- [[Gasoline co-treated with 1-Butanol] results in increased abundance of [Particulate Matter co-treated with the compound]] which results in increased expression of ACTN4 mRNA (PMID 29432896)
- [[Gasoline co-treated with 1-Butanol] results in increased abundance of [Particulate Matter co-treated with the compound]] which results in increased expression of ADAM15 mRNA (PMID 29432896)
- [Gasoline results in increased abundance of [Particulate Matter co-treated with the compound]] which results in increased expression of ADAM15 mRNA (PMID 29432896)
- [[Gasoline co-treated with 1-Butanol] results in increased abundance of [Particulate Matter co-treated with the compound]] which results in increased expression of ADAP1 mRNA (PMID 29432896)
- [[Gasoline co-treated with Ethanol] results in increased abundance of [Particulate Matter co-treated with the compound]] which results in increased expression of ADAP1 mRNA (PMID 29432896)
- [Gasoline results in increased abundance of [Particulate Matter co-treated with the compound]] which results in increased expression of ADAP1 mRNA (PMID 29432896)
- [Gasoline results in increased abundance of [Particulate Matter co-treated with the compound]] which results in increased expression of ADD1 mRNA (PMID 29432896)
- [[Gasoline co-treated with 1-Butanol] results in increased abundance of [Particulate Matter co-treated with the compound]] which results in increased expression of ADGRG1 mRNA (PMID 29432896)
- [[Gasoline co-treated with Ethanol] results in increased abundance of [Particulate Matter co-treated with the compound]] which results in increased expression of ADGRG1 mRNA (PMID 29432896)
- [[Gasoline co-treated with isobutyl alcohol] results in increased abundance of [Particulate Matter co-treated with the compound]] which results in increased expression of ADGRG1 mRNA (PMID 29432896)
- [Gasoline results in increased abundance of [Particulate Matter co-treated with the compound]] which results in increased expression of ADGRG1 mRNA (PMID 29432896)
- [[Gasoline co-treated with 1-Butanol] results in increased abundance of [Particulate Matter co-treated with the compound]] which results in increased expression of ADIRF mRNA (PMID 29432896)
- [[Gasoline co-treated with Ethanol] results in increased abundance of [Particulate Matter co-treated with the compound]] which results in increased expression of ADIRF mRNA (PMID 29432896)
- [[Gasoline co-treated with isobutyl alcohol] results in increased abundance of [Particulate Matter co-treated with the compound]] which results in increased expression of ADIRF mRNA (PMID 29432896)
- [Gasoline results in increased abundance of [Particulate Matter co-treated with the compound]] which results in increased expression of ADIRF mRNA (PMID 29432896)
- [Gasoline results in increased abundance of [Particulate Matter co-treated with the compound]] which results in increased expression of ADM2 mRNA (PMID 29432896)
- [[Gasoline co-treated with 1-Butanol] results in increased abundance of [Particulate Matter co-treated with the compound]] which results in increased expression of ADORA2B mRNA (PMID 29432896)
- [[Gasoline co-treated with isobutyl alcohol] results in increased abundance of [Particulate Matter co-treated with the compound]] which results in decreased expression of ADORA2B mRNA (PMID 29432896)
- [Gasoline results in increased abundance of [Particulate Matter co-treated with the compound]] which results in increased expression of ADORA2B mRNA (PMID 29432896)
- [[Gasoline co-treated with 1-Butanol] results in increased abundance of [Particulate Matter co-treated with the compound]] which results in increased expression of ADRM1 mRNA (PMID 29432896)
- [[Gasoline co-treated with 1-Butanol] results in increased abundance of [Particulate Matter co-treated with the compound]] which results in decreased expression of AFAP1 mRNA (PMID 29432896)
- [Gasoline results in increased abundance of [Particulate Matter co-treated with the compound]] which results in decreased expression of AFAP1 mRNA (PMID 29432896)
- [[Gasoline co-treated with 1-Butanol] results in increased abundance of [Particulate Matter co-treated with the compound]] which results in increased expression of AGPAT2 mRNA (PMID 29432896)
- [[Gasoline co-treated with Ethanol] results in increased abundance of [Particulate Matter co-treated with the compound]] which results in increased expression of AGPAT2 mRNA (PMID 29432896)
- [Gasoline results in increased abundance of [Particulate Matter co-treated with the compound]] which results in increased expression of AGPAT2 mRNA (PMID 29432896)
- [[Gasoline co-treated with 1-Butanol] results in increased abundance of [Particulate Matter co-treated with the compound]] which results in increased expression of AGRN mRNA (PMID 29432896)
- [[Gasoline co-treated with Ethanol] results in increased abundance of [Particulate Matter co-treated with the compound]] which results in increased expression of AGTRAP mRNA (PMID 29432896)
- [[Gasoline co-treated with isobutyl alcohol] results in increased abundance of [Particulate Matter co-treated with the compound]] which results in decreased expression of AHNAK2 mRNA (PMID 29432896)
- AHR gene mutant form promotes the reaction [ethyl 6-(N-(2-chloro-4-fluorophenyl)sulfamoyl)cyclohex-1-ene-1-carboxylate inhibits the reaction [[[Air Pollutants results in increased abundance of Particulate Matter] which results in increased abundance of the compound] which results in increased expression of IL33 mRNA]] (PMID 35527008)
- AHR protein affects the reaction [the compound results in increased expression of ESR1 protein] (PMID 30980910)
- AHRR protein affects the reaction [the compound results in decreased expression of AHR protein] (PMID 30980910)
- NFKB2 protein affects the reaction [the compound results in decreased expression of AHR protein] (PMID 30980910)
- [Petroleum results in increased abundance of the compound] which binds to and results in increased activity of AHR protein (PMID 29726971)
- [the compound co-treated with Polychlorinated Biphenyls co-treated with Hydrocarbons, Chlorinated co-treated with Dibenzofurans, Polychlorinated] results in increased expression of AHR mRNA (PMID 16650473)
- AHRR protein affects the reaction [the compound results in decreased expression of CYP1A1 protein] (PMID 30980910)
- AHRR protein affects the reaction [the compound results in increased expression of ARNT protein] (PMID 30980910)
- NFKB2 protein affects the reaction [the compound results in increased expression of AHRR protein] (PMID 30980910)
- [[Gasoline co-treated with 1-Butanol] results in increased abundance of [Particulate Matter co-treated with the compound]] which results in increased expression of AIF1L mRNA (PMID 29432896)
- [[Gasoline co-treated with 1-Butanol] results in increased abundance of [Particulate Matter co-treated with the compound]] which results in increased expression of AKAP12 mRNA (PMID 29432896)
- [[Gasoline co-treated with isobutyl alcohol] results in increased abundance of [Particulate Matter co-treated with the compound]] which results in increased expression of AKAP12 mRNA (PMID 29432896)
- [Gasoline results in increased abundance of [Particulate Matter co-treated with the compound]] which results in increased expression of AKAP12 mRNA (PMID 29432896)
- [[Gasoline co-treated with 1-Butanol] results in increased abundance of [Particulate Matter co-treated with the compound]] which results in increased expression of AKR1C3 mRNA (PMID 29432896)
- [[Gasoline co-treated with Ethanol] results in increased abundance of [Particulate Matter co-treated with the compound]] which results in increased expression of AKR1C3 mRNA (PMID 29432896)
- [[Gasoline co-treated with 1-Butanol] results in increased abundance of [Particulate Matter co-treated with the compound]] which results in decreased expression of AKR1D1 mRNA (PMID 29432896)
- [[Gasoline co-treated with 1-Butanol] results in increased abundance of [Particulate Matter co-treated with the compound]] which results in increased expression of AKT1 mRNA (PMID 29432896)
- [[Gasoline co-treated with Ethanol] results in increased abundance of [Particulate Matter co-treated with the compound]] which results in increased expression of AKT1 mRNA (PMID 29432896)
- [[Gasoline co-treated with 1-Butanol] results in increased abundance of [Particulate Matter co-treated with the compound]] which results in increased expression of ALDH1A3 mRNA (PMID 29432896)
- [Gasoline results in increased abundance of [Particulate Matter co-treated with the compound]] which results in increased expression of ALDH1A3 mRNA (PMID 29432896)
- [[Gasoline co-treated with isobutyl alcohol] results in increased abundance of [Particulate Matter co-treated with the compound]] which results in increased expression of ALDH1L2 mRNA (PMID 29432896)
- [[Gasoline co-treated with 1-Butanol] results in increased abundance of [Particulate Matter co-treated with the compound]] which results in increased expression of ALDH3A1 mRNA (PMID 29432896)
- [[Gasoline co-treated with Ethanol] results in increased abundance of [Particulate Matter co-treated with the compound]] which results in increased expression of ALDH3A1 mRNA (PMID 29432896)
- [Gasoline results in increased abundance of [Particulate Matter co-treated with the compound]] which results in increased expression of ALDH3A1 mRNA (PMID 29432896)
- [[Gasoline co-treated with 1-Butanol] results in increased abundance of [Particulate Matter co-treated with the compound]] which results in increased expression of ALDH3A2 mRNA (PMID 29432896)
- [[Gasoline co-treated with isobutyl alcohol] results in increased abundance of [Particulate Matter co-treated with the compound]] which results in decreased expression of ALDH7A1 mRNA (PMID 29432896)
- [[Gasoline co-treated with isobutyl alcohol] results in increased abundance of [Particulate Matter co-treated with the compound]] which results in decreased expression of ALDH9A1 mRNA (PMID 29432896)
- [[Gasoline co-treated with 1-Butanol] results in increased abundance of [Particulate Matter co-treated with the compound]] which results in increased expression of ALDOA mRNA (PMID 29432896)
- [[Gasoline co-treated with Ethanol] results in increased abundance of [Particulate Matter co-treated with the compound]] which results in increased expression of ALDOA mRNA (PMID 29432896)
- [[Gasoline co-treated with 1-Butanol] results in increased abundance of [Particulate Matter co-treated with the compound]] which results in decreased expression of ALDOC mRNA (PMID 29432896)
- [[Gasoline co-treated with isobutyl alcohol] results in increased abundance of [Particulate Matter co-treated with the compound]] which results in decreased expression of ALDOC mRNA (PMID 29432896)
- [Gasoline results in increased abundance of [Particulate Matter co-treated with the compound]] which results in decreased expression of ALDOC mRNA (PMID 29432896)
- [[Gasoline co-treated with Ethanol] results in increased abundance of [Particulate Matter co-treated with the compound]] which results in decreased expression of ALG6 mRNA (PMID 29432896)
- [[Gasoline co-treated with 1-Butanol] results in increased abundance of [Particulate Matter co-treated with the compound]] which results in decreased expression of AMD1 mRNA (PMID 29432896)
- [[Gasoline co-treated with 1-Butanol] results in increased abundance of [Particulate Matter co-treated with the compound]] which results in decreased expression of AMY1B mRNA (PMID 29432896)
- [[Gasoline co-treated with Ethanol] results in increased abundance of [Particulate Matter co-treated with the compound]] which results in decreased expression of AMY1B mRNA (PMID 29432896)
- [Gasoline results in increased abundance of [Particulate Matter co-treated with the compound]] which results in decreased expression of AMY1B mRNA (PMID 29432896)
- [[Gasoline co-treated with 1-Butanol] results in increased abundance of [Particulate Matter co-treated with the compound]] which results in decreased expression of ANAPC1 mRNA (PMID 29432896)
- [[Gasoline co-treated with 1-Butanol] results in increased abundance of [Particulate Matter co-treated with the compound]] which results in increased expression of ANAPC5 mRNA (PMID 29432896)
- [[Gasoline co-treated with Ethanol] results in increased abundance of [Particulate Matter co-treated with the compound]] which results in increased expression of ANGPTL4 mRNA (PMID 29432896)
- [[Gasoline co-treated with isobutyl alcohol] results in increased abundance of [Particulate Matter co-treated with the compound]] which results in increased expression of ANGPTL4 mRNA (PMID 29432896)
- [[Gasoline co-treated with isobutyl alcohol] results in increased abundance of [Particulate Matter co-treated with the compound]] which results in decreased expression of ANXA11 mRNA (PMID 29432896)
- [[Gasoline co-treated with isobutyl alcohol] results in increased abundance of [Particulate Matter co-treated with the compound]] which results in decreased expression of ANXA2 mRNA (PMID 29432896)
- [[Gasoline co-treated with 1-Butanol] results in increased abundance of [Particulate Matter co-treated with the compound]] which results in decreased expression of ANXA2P3 mRNA (PMID 29432896)
- [Gasoline results in increased abundance of [Particulate Matter co-treated with the compound]] which results in decreased expression of ANXA2P3 mRNA (PMID 29432896)
- [[Gasoline co-treated with 1-Butanol] results in increased abundance of [Particulate Matter co-treated with the compound]] which results in increased expression of ANXA8 mRNA (PMID 29432896)
- [[Gasoline co-treated with Ethanol] results in increased abundance of [Particulate Matter co-treated with the compound]] which results in increased expression of ANXA8 mRNA (PMID 29432896)
- [[Gasoline co-treated with isobutyl alcohol] results in increased abundance of [Particulate Matter co-treated with the compound]] which results in increased expression of ANXA8 mRNA (PMID 29432896)
- [Gasoline results in increased abundance of [Particulate Matter co-treated with the compound]] which results in increased expression of ANXA8 mRNA (PMID 29432896)
- [[Gasoline co-treated with Ethanol] results in increased abundance of [Particulate Matter co-treated with the compound]] which results in decreased expression of AOX1 mRNA (PMID 29432896)
- [[Gasoline co-treated with isobutyl alcohol] results in increased abundance of [Particulate Matter co-treated with the compound]] which results in decreased expression of AOX1 mRNA (PMID 29432896)
- [Gasoline results in increased abundance of [Particulate Matter co-treated with the compound]] which results in decreased expression of AOX1 mRNA (PMID 29432896)
- [[Gasoline co-treated with isobutyl alcohol] results in increased abundance of [Particulate Matter co-treated with the compound]] which results in decreased expression of AP1B1 mRNA (PMID 29432896)
- [[Gasoline co-treated with Ethanol] results in increased abundance of [Particulate Matter co-treated with the compound]] which results in increased expression of AP1S1 mRNA (PMID 29432896)
- [[Gasoline co-treated with isobutyl alcohol] results in increased abundance of [Particulate Matter co-treated with the compound]] which results in decreased expression of AP1S2 mRNA (PMID 29432896)
- [[Gasoline co-treated with Ethanol] results in increased abundance of [Particulate Matter co-treated with the compound]] which results in increased expression of AP2B1 mRNA (PMID 29432896)
- [[Gasoline co-treated with isobutyl alcohol] results in increased abundance of [Particulate Matter co-treated with the compound]] which results in decreased expression of AP2S1 mRNA (PMID 29432896)
- [[Gasoline co-treated with isobutyl alcohol] results in increased abundance of [Particulate Matter co-treated with the compound]] which results in increased expression of AP3D1 mRNA (PMID 29432896)
- [[Gasoline co-treated with Ethanol] results in increased abundance of [Particulate Matter co-treated with the compound]] which results in decreased expression of AP3S1 mRNA (PMID 29432896)
- [[Gasoline co-treated with 1-Butanol] results in increased abundance of [Particulate Matter co-treated with the compound]] which results in increased expression of APBB3 mRNA (PMID 29432896)
- [[Gasoline co-treated with isobutyl alcohol] results in increased abundance of [Particulate Matter co-treated with the compound]] which results in decreased expression of APBB3 mRNA (PMID 29432896)
- [Gasoline results in increased abundance of [Particulate Matter co-treated with the compound]] which results in increased expression of APEX2 mRNA (PMID 29432896)
- [[Gasoline co-treated with Ethanol] results in increased abundance of [Particulate Matter co-treated with the compound]] which results in decreased expression of APIP mRNA (PMID 29432896)
- the compound inhibits the reaction [Dihydrotestosterone results in increased activity of AR protein] (PMID 12970580)
- [[Gasoline co-treated with 1-Butanol] results in increased abundance of [Particulate Matter co-treated with the compound]] which results in decreased expression of ARAP3 mRNA (PMID 29432896)
- [[Gasoline co-treated with isobutyl alcohol] results in increased abundance of [Particulate Matter co-treated with the compound]] which results in decreased expression of ARAP3 mRNA (PMID 29432896)
- [[Gasoline co-treated with Ethanol] results in increased abundance of [Particulate Matter co-treated with the compound]] which results in increased expression of ARF1 mRNA (PMID 29432896)
- [[Gasoline co-treated with 1-Butanol] results in increased abundance of [Particulate Matter co-treated with the compound]] which results in increased expression of ARF5 mRNA (PMID 29432896)
- [Gasoline results in increased abundance of [Particulate Matter co-treated with the compound]] which results in increased expression of ARF5 mRNA (PMID 29432896)
- [[Gasoline co-treated with 1-Butanol] results in increased abundance of [Particulate Matter co-treated with the compound]] which results in increased expression of ARFGAP1 mRNA (PMID 29432896)
- [[Gasoline co-treated with 1-Butanol] results in increased abundance of [Particulate Matter co-treated with the compound]] which results in increased expression of ARHGAP23 mRNA (PMID 29432896)
- [Gasoline results in increased abundance of [Particulate Matter co-treated with the compound]] which results in increased expression of ARHGAP23 mRNA (PMID 29432896)
- [Gasoline results in increased abundance of [Particulate Matter co-treated with the compound]] which results in decreased expression of ARHGAP27P1 mRNA (PMID 29432896)
- [[Gasoline co-treated with 1-Butanol] results in increased abundance of [Particulate Matter co-treated with the compound]] which results in increased expression of ARHGEF16 mRNA (PMID 29432896)
- [[Gasoline co-treated with Ethanol] results in increased abundance of [Particulate Matter co-treated with the compound]] which results in increased expression of ARHGEF16 mRNA (PMID 29432896)
- [[Gasoline co-treated with isobutyl alcohol] results in increased abundance of [Particulate Matter co-treated with the compound]] which results in increased expression of ARHGEF16 mRNA (PMID 29432896)
- [Gasoline results in increased abundance of [Particulate Matter co-treated with the compound]] which results in increased expression of ARHGEF16 mRNA (PMID 29432896)
- [[Gasoline co-treated with 1-Butanol] results in increased abundance of [Particulate Matter co-treated with the compound]] which results in increased expression of ARHGEF5 mRNA (PMID 29432896)
- [[Gasoline co-treated with 1-Butanol] results in increased abundance of [Particulate Matter co-treated with the compound]] which results in decreased expression of ARID5B mRNA (PMID 29432896)
- [[Gasoline co-treated with isobutyl alcohol] results in increased abundance of [Particulate Matter co-treated with the compound]] which results in decreased expression of ARID5B mRNA (PMID 29432896)
- [[Gasoline co-treated with Ethanol] results in increased abundance of [Particulate Matter co-treated with the compound]] which results in decreased expression of ARL4A mRNA (PMID 29432896)
- [[Gasoline co-treated with isobutyl alcohol] results in increased abundance of [Particulate Matter co-treated with the compound]] which results in decreased expression of ARL4A mRNA (PMID 29432896)
- [Gasoline results in increased abundance of [Particulate Matter co-treated with the compound]] which results in decreased expression of ARL4A mRNA (PMID 29432896)
- [[Gasoline co-treated with isobutyl alcohol] results in increased abundance of [Particulate Matter co-treated with the compound]] which results in decreased expression of ARL5A mRNA (PMID 29432896)
- [[Gasoline co-treated with Ethanol] results in increased abundance of [Particulate Matter co-treated with the compound]] which results in decreased expression of ARL6IP1 mRNA (PMID 29432896)
- [[Gasoline co-treated with Ethanol] results in increased abundance of [Particulate Matter co-treated with the compound]] which results in decreased expression of ARMCX1 mRNA (PMID 29432896)
- [Gasoline results in increased abundance of [Particulate Matter co-treated with the compound]] which results in decreased expression of ARMCX1 mRNA (PMID 29432896)
- [[Gasoline co-treated with Ethanol] results in increased abundance of [Particulate Matter co-treated with the compound]] which results in increased expression of ARPC4 mRNA (PMID 29432896)
- [[Gasoline co-treated with 1-Butanol] results in increased abundance of [Particulate Matter co-treated with the compound]] which results in decreased expression of ARPC5 mRNA (PMID 29432896)
- [[Gasoline co-treated with 1-Butanol] results in increased abundance of [Particulate Matter co-treated with the compound]] which results in increased expression of ARPP19 mRNA (PMID 29432896)
- [[Gasoline co-treated with 1-Butanol] results in increased abundance of [Particulate Matter co-treated with the compound]] which results in increased expression of ARSI mRNA (PMID 29432896)
- [[Gasoline co-treated with 1-Butanol] results in increased abundance of [Particulate Matter co-treated with the compound]] which results in increased expression of ARTN mRNA (PMID 29432896)
- [[Gasoline co-treated with Ethanol] results in increased abundance of [Particulate Matter co-treated with the compound]] which results in increased expression of ARTN mRNA (PMID 29432896)
- [Gasoline results in increased abundance of [Particulate Matter co-treated with the compound]] which results in increased expression of ARTN mRNA (PMID 29432896)
- [[Gasoline co-treated with 1-Butanol] results in increased abundance of [Particulate Matter co-treated with the compound]] which results in increased expression of ASNS mRNA (PMID 29432896)
- [[Gasoline co-treated with Ethanol] results in increased abundance of [Particulate Matter co-treated with the compound]] which results in increased expression of ASNS mRNA (PMID 29432896)

Compound: Polycyclic Aromatic Hydrocarbons (MeSH D011084)
